A human signalling or metabolic network element (an asterisk marks a variant)

[Definition]
HTT* -| CxII -> QH2

[Steps]
1. HTT* inhibits CxII (SDHA+SDHB+SDHC+SDHD).
2. CxII leads to QH2 (Ubiquinol).

[Variants]
3064v1 (HTT*)  HTT mutation

[Metabolites]
Ubiquinol (C00390)

[Genes]
HTT; huntingtin (GeneID 3064)
SDHA; succinate dehydrogenase complex flavoprotein subunit A (GeneID 6389)
SDHB; succinate dehydrogenase complex iron sulfur subunit B (GeneID 6390)
SDHC; succinate dehydrogenase complex subunit C (GeneID 6391)
SDHD; succinate dehydrogenase complex subunit D (GeneID 6392)

This network is Mutation-caused aberrant Htt to electron transfer in Complex II.
KEGG network element N00989, Homo sapiens
Type: Variant

[Network maps]
Huntington disease (nt06461)
Pathways of neurodegeneration (nt06466)

[Pathways]
Huntington disease (hsa05016)

[Diseases]
Huntington disease (H00059)

[References]
Bossy-Wetzel E et al. Mutant huntingtin and mitochondrial dysfunction. Trends Neurosci 31:609-16 (2008) doi:10.1016/j.tins.2008.09.004
Gu M et al. Mitochondrial defect in Huntington's disease caudate nucleus. Ann Neurol 39:385-9 (1996) PMID:8602759
Labbadia J and Morimoto RI. Huntington's disease: underlying molecular mechanisms and emerging concepts. Trends Biochem Sci 38:378-85 (2013) doi:10.1016/j.tibs.2013.05.003
Mochel F and Haller RG. Energy deficit in Huntington disease: why it matters. J Clin Invest 121:493-9 (2011) doi:10.1172/JCI45691
